# bimagrumab
Type: antibody

Targets:
1. activin A receptor type 2A [ACVR2A] (antibody, binding; pKd 9.4; human)
2. activin A receptor type 2B [ACVR2B] (antibody, binding, selective; pKd 11.8; human)